Organism: Arabidopsis thaliana
Source: ATRM (Arabidopsis Transcriptional Regulatory Map)

Activated targets (6):
- GSTF6 (AT1G02930), glutathione S-transferase 6: PMID 19995345
- COR47 (AT1G20440), cold-regulated 47: PMID 19995345
- LOX2 (AT3G45140), lipoxygenase 2: PMID 18427573
- VSP1 (AT5G24780), vegetative storage protein 1: PMID 18427573
- ERD1 (AT5G51070), Clp ATPase: PMID 19126699
- LTI65 (AT5G52300), CAP160 protein: PMID 19995345

Regulon: ANAC019 regulon
Regulator gene: AT1G52890, NAC domain containing protein 19
